Pathway: adenosylcobalamin biosynthesis
Organism: Pseudomonas aeruginosa (strain ATCC 15692 / DSM 22644 / CIP 104116 / JCM 14847 / LMG 12228 / 1C / PRS 101 / PAO1)

Class: Cofactor biosynthesis

Member: Threonine-phosphate decarboxylase, gene cobC (PA1276), UniProt Q9I468, EC 4.1.1.81
  O-phospho-L-threonine + H(+) = (R)-1-aminopropan-2-yl phosphate + CO2 [RHEA:11492]
  Cofactors: pyridoxal 5'-phosphate
  Location: Cytoplasm
Member: Cobalamin biosynthesis protein CobD, gene cobD (PA1275), UniProt Q9I469
  Location: Cell membrane; Multi-pass membrane protein
  Function: Converts cobyric acid to cobinamide by the addition of aminopropanol on the F carboxylic group.
Member: Cobyric acid synthase, gene cobQ (PA1277), UniProt Q9I467
  Function: Catalyzes amidations at positions B, D, E, and G on adenosylcobyrinic A,C-diamide. NH(2) groups are provided by glutamine, and one molecule of ATP is hydrogenolyzed for each amidation.
  Evidence for the pathway: by sequence model
Member: Zinc chaperone CobW, gene cobW (PA2945), UniProt Q9HZQ2, EC 3.6.5.-
  GTP + H2O => GDP + phosphate + H(+) [RHEA:19669]
  Function: Zinc chaperone that directly transfers zinc cofactor to target proteins, thereby activating them (By similarity). Zinc is transferred from the CXCC motif in the GTPase domain to the zinc binding site in target proteins in a process requiring GTP hydrolysis (By similarity).

Sub-pathway: precorrin-2 from uroporphyrinogen III
Step 1 of 1: Uroporphyrinogen-III C-methyltransferase, gene cobA (PA1778), UniProt Q9I2W4, EC 2.1.1.107
  uroporphyrinogen III + 2 S-adenosyl-L-methionine => precorrin-2 + 2 S-adenosyl-L-homocysteine + H(+) [RHEA:32459]
  Evidence for the pathway: by similarity
Step 1 of 1: Siroheme synthase, gene cysG (PA2611), UniProt Q9I0M7, EC 2.1.1.107, 1.3.1.76, 4.99.1.4
  uroporphyrinogen III + 2 S-adenosyl-L-methionine = precorrin-2 + 2 S-adenosyl-L-homocysteine + H(+) [RHEA:32459]
  precorrin-2 + NAD(+) = sirohydrochlorin + NADH + 2 H(+) [RHEA:15613]
  siroheme + 2 H(+) = sirohydrochlorin + Fe(2+) [RHEA:24360]
  Function: Multifunctional enzyme that catalyzes the SAM-dependent methylations of uroporphyrinogen III at position C-2 and C-7 to form precorrin-2 via precorrin-1. Then it catalyzes the NAD-dependent ring dehydrogenation of precorrin-2 to yield sirohydrochlorin. Finally, it catalyzes the ferrochelation of sirohydrochlorin to yield siroheme.
  Evidence for the pathway: by sequence model

Sub-pathway: cob(II)yrinate a,c-diamide from precorrin-2 (aerobic route)
Step 1 of 10: Precorrin-2 C(20)-methyltransferase, gene cobI (PA2904), UniProt Q9HZU3, EC 2.1.1.130
  precorrin-2 + S-adenosyl-L-methionine = precorrin-3A + S-adenosyl-L-homocysteine + H(+) [RHEA:16841]
Step 4 of 10: Precorrin-4 C(11)-methyltransferase, gene cobM (PA2948), UniProt Q9HZP9, EC 2.1.1.133
  precorrin-4 + S-adenosyl-L-methionine = precorrin-5 + S-adenosyl-L-homocysteine [RHEA:22012]
Step 7 of 10: Precorrin-6Y C(5,15)-methyltransferase [decarboxylating], gene cobL (PA2907), UniProt Q9HZU0, EC 2.1.1.132
  precorrin-6B + 2 S-adenosyl-L-methionine = precorrin-8X + 2 S-adenosyl-L-homocysteine + CO2 + 3 H(+) [RHEA:17477]
  Function: Catalyzes the methylation of both C-5 and C-15 in precorrin-6Y to form precorrin-8X.
Step 8 of 10: Precorrin-8X methylmutase, gene cobH (PA2905), UniProt Q9HZU2, EC 5.4.99.61
  precorrin-8X + 3 H(+) = hydrogenobyrinate [RHEA:22512]
Step 9 of 10: Hydrogenobyrinate a,c-diamide synthase, gene cobB (PA1273), UniProt Q9I471, EC 6.3.5.9
  hydrogenobyrinate + 2 L-glutamine + 2 ATP + 2 H2O = hydrogenobyrinate a,c-diamide + 2 L-glutamate + 2 ADP + 2 phosphate + 2 H(+) [RHEA:12544]
  Cofactors: Mg(2+)
  Evidence for the pathway: by sequence model
Step 10 of 10: Aerobic cobaltochelatase subunit CobN, gene cobN (PA2944), UniProt Q9HZQ3, EC 6.6.1.2
  hydrogenobyrinate a,c-diamide + Co(2+) + ATP + H2O = cob(II)yrinate a,c diamide + ADP + phosphate + 5 H(+) [RHEA:15341]
  Location: Cytoplasm

Sub-pathway: sirohydrochlorin from precorrin-2
Step 1 of 1: Siroheme synthase, gene cysG (PA2611), UniProt Q9I0M7, EC 2.1.1.107, 1.3.1.76, 4.99.1.4
  uroporphyrinogen III + 2 S-adenosyl-L-methionine = precorrin-2 + 2 S-adenosyl-L-homocysteine + H(+) [RHEA:32459]
  precorrin-2 + NAD(+) = sirohydrochlorin + NADH + 2 H(+) [RHEA:15613]
  siroheme + 2 H(+) = sirohydrochlorin + Fe(2+) [RHEA:24360]
  Evidence for the pathway: by sequence model

Sub-pathway: cob(II)yrinate a,c-diamide from sirohydrochlorin (anaerobic route)
Step 6 of 10: Cobalt-precorrin-5B C(1)-methyltransferase, gene cbiD (PA2908), UniProt Q9HZT9, EC 2.1.1.195
  Co-precorrin-5B + S-adenosyl-L-methionine = Co-precorrin-6A + S-adenosyl-L-homocysteine [RHEA:26285]
  Evidence for the pathway: by sequence model

Sub-pathway: adenosylcobalamin from cob(II)yrinate a,c-diamide
Step 2 of 7: Corrinoid adenosyltransferase, gene cobO (PA1272), UniProt Q9I472, EC 2.5.1.17
  2 cob(II)yrinate a,c diamide + reduced [electron-transfer flavoprotein] + 2 ATP = 2 adenosylcob(III)yrinate a,c-diamide + 2 triphosphate + oxidized [electron-transfer flavoprotein] + 3 H(+) [RHEA:11528]
  2 cob(II)alamin + reduced [electron-transfer flavoprotein] + 2 ATP = 2 adenosylcob(III)alamin + 2 triphosphate + oxidized [electron-transfer flavoprotein] + 3 H(+) [RHEA:28671]
  Cofactors: Mn(2+)
  Location: Cytoplasm
  Function: Required for both de novo synthesis of the corrin ring for the assimilation of exogenous corrinoids. Participates in the adenosylation of a variety of incomplete and complete corrinoids (By similarity).
Step 5 of 7: Bifunctional adenosylcobalamin biosynthesis protein CobP, gene cobP (PA1278), UniProt Q9I466, EC 2.7.1.156, 2.7.7.62
  adenosylcob(III)inamide + GTP = adenosylcob(III)inamide phosphate + GDP + H(+) [RHEA:15765]
  adenosylcob(III)inamide + ATP = adenosylcob(III)inamide phosphate + ADP + H(+) [RHEA:15769]
  adenosylcob(III)inamide phosphate + GTP + H(+) = adenosylcob(III)inamide-GDP + diphosphate [RHEA:22712]
Step 6 of 7: Bifunctional adenosylcobalamin biosynthesis protein CobP, gene cobP (PA1278), UniProt Q9I466, EC 2.7.1.156, 2.7.7.62
  adenosylcob(III)inamide + GTP = adenosylcob(III)inamide phosphate + GDP + H(+) [RHEA:15765]
  adenosylcob(III)inamide + ATP = adenosylcob(III)inamide phosphate + ADP + H(+) [RHEA:15769]
  adenosylcob(III)inamide phosphate + GTP + H(+) = adenosylcob(III)inamide-GDP + diphosphate [RHEA:22712]
Step 7 of 7: Adenosylcobinamide-GDP ribazoletransferase, gene cobS (PA1281), UniProt Q9I463, EC 2.7.8.26
  alpha-ribazole + adenosylcob(III)inamide-GDP = adenosylcob(III)alamin + GMP + H(+) [RHEA:16049]
  alpha-ribazole 5'-phosphate + adenosylcob(III)inamide-GDP = adenosylcob(III)alamin 5'-phosphate + GMP + H(+) [RHEA:23560]
  Cofactors: Mg(2+)
  Location: Cell inner membrane; Multi-pass membrane protein
  Evidence for the pathway: by sequence model
